# arachidonic acid
Type: small molecule
Organism: Homo sapiens
Identifier: CHEBI:15843

Targets:
- arachidonic acid (small molecule) up-regulates FOS (indirect). PMID 15878913
- arachidonic acid (small molecule) up-regulates PLA2G4A (indirect). PMID 15878913
- arachidonic acid (small molecule) up-regulates PTGS2 (indirect). PMID 15878913
- arachidonic acid (small molecule) up-regulates PRKCA by chemical activation. PMID 1357097
- arachidonic acid (small molecule) up-regulates the quantity of prostaglandin E2 (small molecule) as its precursor. PMID 36571200